Ciao1 (MGI:MGI:1346998)
GO-CAM causal activity model. Organism: Mus musculus.

Annotated activities:
- Ciao1 has DNA-binding transcription factor activity [author statement supported by traceable reference: PMID 10438340]
- Ciao1 acts causally upstream of or within regulation of transcription by RNA polymerase II [author statement supported by traceable reference: PMID 10438340]